One subsystem of Feist2007_EcMetabol_flux2 (BioModels MODEL3023641273), a genome-scale metabolic model of Escherichia coli: 2 reactions and 2 genes.

1. tyrosyl tRNA synthetase, EC 6.1.1.1
   ATP + tRNA Tyr R + L Tyrosine => AMP + Diphosphate + L Tyrosyl tRNA Tyr  (cytosol)
   Genes: tyrS

2. Valyl tRNA synthetase, EC 6.1.1.9
   ATP + tRNA Val R + L Valine => AMP + Diphosphate + L Valyl tRNA Val  (cytosol)
   Genes: valS

Subsystem: tRNA charging